# 7-O-Methylluteone
KEGG compound C07290

## Properties
- Formula: C21H20O6
- Exact mass: 368.1260
- Mol weight: 368.38

## Reactions
- 7-O-Methylluteone + NADPH + H+ + Oxygen <=> Dihydrofurano derivative + NADP+ + H2O (R05741, EC 1.14.99.34)

## Classification
- Lipids > PK  Polyketides > PK12 Flavonoids > PK1205 Isoflavonoids
- Phytochemical compounds > Flavonoids > Isoflavonoids > Isoflavones

## Cross-references
- PubChem: 9499
- ChEBI: 27430
- KNApSAcK: C00019056
- NIKKAJI: J397.892C
